Altered B cell receptor (BCR) and co-receptor signaling promotes increased autoreactivity within the naive B cell repertoire
Reversing Autoimmunity Combination of Rituximab and Intravenous Immunoglobulin. A. Razzaque Ahmed, et al. Front Immunol. 2018;9:1189. PMC6058053, Figure 3

Altered B cell receptor (BCR) and co-receptor signaling promotes increased autoreactivity within the naive B cell repertoire. (A) Under homeostatic conditions, self-reactive B cells are subjected to both positive and negative selection mechanisms as they transit into the naive B cell pool and establish the naive repertoire. Whereas, tonic BCR signaling and BCR engagement with self-antigen primarily regulate these events, synergy between the BCR and co-receptors fine-tunes the tolerance program within a given B cell. Among these co-receptors, B cell activating factor receptor (BAFFR) signaling (1) synergizes with BCR signaling during late bone marrow and transitional development through a series of complex events, including proximal biochemical crosstalk and the downstream transcriptional regulation of both receptor and substrate expression. Dual BCR and toll-like receptor (TLR) signaling (2) is mediated by internalization and delivery of self-antigens that contain TLR ligands to autophagosomes, which contain endosome-resident TLRs. CD40 signaling (3), which is triggered by interaction with CD40 ligand (CD40L) on T cells and possibly other cell types, also integrates with the BCR signaling pathway. Although BCR signaling can modulate CD40 expression, other biochemical or transcriptional events that affect this crosstalk are less well understood. (B) In genetic (or environmental) settings that promote an increased risk of developing autoimmunity, the homeostatic signaling thresholds are modulated, and self-reactive B cells exhibit greater positive selection, and/or reduced negative selection, leading to a naive repertoire that is skewed toward autoreactivity. For example, excess amounts of B cell-activating factor (BAFF 1) in the Baff-transgenic mouse model rescue low-affinity self-reactive B cells from negative selection. A similar mechanism has been proposed to exist in individuals with systemic lupus erythematosus (SLE). Similarly, in mouse and human settings of Wiskott–Aldrich syndrome (WAS) deficiency (2), hyper-responsive dual BCR and TLR signaling promotes the positive selection of transitional B cells with BCRs that use a limited subset of genes that encode self-reactive heavy-chain variable (VH) domains. Healthy individuals with the autoimmunity-associated variant PTPN22R620W (3) exhibit altered BCR and CD40 signaling, and have an enrichment of self-reactive BCR specificities within the naive B cell compartment. Although it has not yet been definitively demonstrated, it is likely that enhanced positive selection, rather than relaxed negative selection, predominantly mediates this change. The thickness of the arrows indicates the strength of pathway activation. Abbreviations: MAPK, mitogen-activated protein kinase; NF-κB, nuclear factor-κB; PI3K, phosphatidylinositol 3-kinase. Reprinted from Ref. () with permission from Springer Nature.

Automatic matches of the figure's words to Homo sapiens gene names (unchecked): BCR, MICE, CD40, PTPN22, WAS
